CellML model, repository biosimulations/biosimulations-physiome: Guyton Model: Kidney

Publication: PMID 4334846

This CellML model has not been validated. The equations in this file may contain errors and the output from the model may not conform to the results from the MODSIM program. Due to the differences between procedural code (in this case C-code) and declarative languages (CellML), some aspects of the original model were not able to be encapsulated by the CellML model (such as the damping of variables). Work is underway to fix these omissions and validate the CellML model. We also anticipate that many of these problems will be fixed when the CellML 1.0 models are combined in a CellML 1.1 format.
Arthur Guyton (1919-2003) was an American physiologist who became famous for his 1950s experiments in which he studied the physiology of cardiac output and its relationship with the peripheral circulation. The results of these experiments challenged the conventional wisdom that it was the heart itself that controlled cardiac output. Instead Guyton demonstrated that it was the need of the body tissues for oxygen which was the real regulator of cardiac output. The "Guyton Curves" describe the relationship between right atrial pressures and cardiac output, and they form a foundation for understanding the physiology of circulation.
The Guyton model of fluid, electrolyte, and circulatory regulation is an extensive mathematical model of human circulatory physiology, capable of simulating a variety of experimental conditions, and contains a number of linked subsystems relating to circulation and its neuroendocrine control.
This is a CellML translation of the Guyton model of the regulation of the circulatory system. The complete model consists of separate modules each of which characterise a separate physiological subsystems. The Circulation Dynamics is the primary system, to which other modules/blocks are connected. The other modules characterise the dynamics of the kidney, electrolytes and cell water, thirst and drinking, hormone regulation, autonomic regulation, cardiovascular system etc, and these feedback on the central circulation model. The CellML code in these modules is based on the C code from the programme C-MODSIM created by Dr Jean-Pierre Montani.
This particular CellML model describes the function of the kidney. This section is a highly simplified analysis of renal function, including analysis of blood flow through the kidney and of the formation of glomerular filtrate. Then the changes that occur in the filtrate as it passes through the tubules are calculated. However, only four substances are considered as they pass through the tubules: sodium, potassium, urea, and water. The control effects of angiotensin, aldosterone, antidiuretic hormone, and nervous signals are also presented.
There are several publications referring to the Guyton model. One of these papers is cited below:
Circulation: Overall Regulation, A.C. Guyton, T.G. Coleman, and H.J. Granger, 1972, Annual Review of Physiology , 34, 13-44. PubMed ID: 4334846

Component kidney
  values: ADHMK = 1, AMK = 1.037, AMNA = 1, ANM = 0.987545, ANPX = 1, AUM = 1.00066, CKE = 4.44092 monovalent mEq per litre, CNA = 142.035 monovalent mEq per litre, HM1 = 0.399847, MYOGRS = 1, PA = 103.525 mmHg, PAMKRN = 1, PPC = 29.9941 mmHg, VTW = 39.8952 litre
Component perfusion_pressure
  values: PAR1 = 103.525 mmHg
  d(PAR1)/dtime = (100 + (PA - 100) * RCDFPC - PAR1) / RCDFDP
  PAR = {RAPRSP if RAPRSP > 0 and RFCDFT <= 0; PAR1 if RFCDFT > 0; otherwise PA - GBL}
Component renal_autoregulatory_feedback_factor
  values: RNAUG3 = 0
  RNAUG1T = (MDFLW - 1) * RNAUGN + 1
  RNAUG1 = {RNAULL if RNAUG1T < RNAULL; RNAUUL if RNAUG1T > RNAUUL; otherwise RNAUG1T}
  RNAUG2 = RNAUG1 - RNAUG3
  d(RNAUG3)/dtime = (RNAUG2 - 1) * RNAUAD
Component autonomic_effect_on_AAR
  AUMKT = (AUM - 1) * ARF + 1
  AUMK = {0.8 if AUMKT < 0.8; otherwise AUMKT}
Component angiotensin_effect_on_AAR
  ANMAR1 = (ANM - 1) * ANMAM + 1
  ANMAR = {ANMARL if ANMAR1 < ANMARL; otherwise ANMAR1}
Component AAR_calculation
  AAR1 = AARK * PAMKRN * AUMK * RNAUG2 * ANMAR * 40 * MYOGRS
Component atrial_natriuretic_peptide_effect_on_AAR
  AART = AAR1 - ANPX * ANPXAF + ANPXAF
  AAR = {AARLL if AART < AARLL; otherwise AART}
Component autonomic_effect_on_EAR
  AUMK2 = (AUMK - 1) * AUMK1 + 1
Component angiotensin_effect_on_EAR
  ANMER = (ANM - 1) * ANMEM + 1
Component effect_of_renal_autoregulatory_feedback_on_EAR
  RNAUG4 = (RNAUG2 - 1) * EFAFR + 1
Component EAR_calculation
  EAR1 = 43.333 * EARK * ANMER * RNAUG4 * MYOGRS * AUMK2
  EAR = {EARLL if EAR1 < EARLL; otherwise EAR1}
Component total_renal_resistance
  RR = AAR + EAR
Component normal_renal_blood_flow
  RFN = PAR / RR
Component actual_renal_blood_flow
  RBF = REK * RFN
Component glomerular_colloid_osmotic_pressure
  EFAFPR1 = RFN * (1 - HM1) / (RFN * (1 - HM1) - GFN)
  EFAFPR = {1 if EFAFPR1 < 1; otherwise EFAFPR1}
  GLPC = {EFAFPR^1.35 * PPC * 0.98 if GLPCA > 0; otherwise PPC + 4}
Component glomerular_pressure
  APD = AAR * RFN
  GLP = PAR - APD
Component glomerular_filtration_rate
  PFL = GLP - GLPC - PXTP
  GFN1 = PFL * GFLC
  GFN = {GFNLL if GFN1 < GFNLL; otherwise GFN1}
  GFR = GFN * REK
Component proximal_tubular_and_macula_densa_flow
  PTFL = GFN * 8
  MDFLWT = (PTFL - 1) * MDFL1 + 1
  MDFLW = {0 if MDFLWT < 0; otherwise MDFLWT}
Component renal_tissue_osmotic_pressure
  RTSPPC1 = GLPC * RTPPR - RTPPRS
  RTSPPC = {1 if RTSPPC1 < 1; otherwise RTSPPC1}
Component glomerular_urea_concentration
  values: PLUR = 159.549 mOsm
  d(PLUR)/dtime = URFORM - UROD
Component plasma_urea_concentration
  PLURC = PLUR / VTW
Component peritubular_capillary_pressure
  RCPRS = ((RFN - 1.2) * RFABX + 1.2) * RVRS
Component peritubular_capillary_reabsorption_factor
  RABSPR = GLPC + RTSPRS - RCPRS - RTSPPC
  RFAB1 = RABSPR * RABSC
  RFAB = RFAB1
  RFABD1 = (RFAB - 1) * RFABDM + 1
  RFABD = {0.0001 if RFABD1 < 0.0001; otherwise RFABD1}
Component distal_tubular_Na_delivery
  DTNAI = MDFLW * CNA * 0.0061619
Component Na_reabsorption_into_distal_tubules
  DTNARA1 = AMNA * RFABD * DTNAR / DIURET * ((ADHMK - 1) * AHMNAR + 1)
  DTNARA = {DTNARL if DTNARA1 < DTNARL; otherwise DTNARA1}
Component angiotensin_induced_Na_reabsorption_into_distal_tubules
  DTNANG1 = ((ANM - 1) * ANMNAM + 1) * 0.1
  DTNANG = {0 if DTNANG1 < 0; otherwise DTNANG1}
Component distal_tubular_K_delivery
  DTKI = DTNAI * CKE / CNA
Component effect_of_physical_forces_on_distal_K_reabsorption
  RFABK = (RFABD - 1) * RFABKM
Component effect_of_fluid_flow_on_distal_K_reabsorption
  MDFLK1 = (MDFLW - 1) * MDFLKM + 1
  MDFLK = {0.1 if MDFLK1 < 0.1; otherwise MDFLK1}
Component K_reabsorption_into_distal_tubules
  values: DTKA = 0.0367573 monovalent mEq per minute
  d(DTKA)/dtime = (KODN / VUDN * 0.0004518 - DTKA) * 1
Component K_secretion_from_distal_tubules
  ANMKE1 = (ANM - 1) * ANMKEM + 1
  ANMKE = {ANMKEL if ANMKE1 < ANMKEL; otherwise ANMKE1}
  DTKSC = (CKE / 4.4)^CKEEX * AMK * 0.08 * MDFLK / ANMKE
Component normal_Na_excretion
  NODN1 = DTNAI - DTNARA - DTNANG
  NODN = {1e-08 if NODN1 < 1e-08; otherwise NODN1}
Component normal_K_excretion
  KODN1 = DTKI + DTKSC - DTKA - RFABK
  KODN = {0 if KODN1 < 0; otherwise KODN1}
Component normal_urea_excretion
  DTURI = GFN^2 * PLURC * 3.84
Component normal_osmolar_and_water_excretion
  OSMOPN1 = DTURI + 2 * (NODN + KODN)
  OSMOPN = {0.6 if OSMOPN1 > 0.6; otherwise OSMOPN1}
Component normal_urine_volume
  OSMOP1T = OSMOPN1 - 0.6
  OSMOP1 = {0 if OSMOP1T < 0; otherwise OSMOP1T}
  VUDN = OSMOPN / (600 * ADHMK) + OSMOP1 / 360
Component actual_Na_excretion_rate
  NOD = NODN * REK
Component actual_K_excretion_rate
  KOD = KODN * REK
Component actual_urea_excretion_rate
  UROD = DTURI * REK
Component actual_urine_volume
  VUD = VUDN * REK
Component parameter_values
  values: GBL = 0 mmHg, RAPRSP = 0 mmHg, RFCDFT = 0, RCDFDP = 2000 minute, RCDFPC = 0, RNAUGN = 0.6 minute per L, RNAULL = 0.3, RNAUUL = 10, RNAGTC = 15 minute, RNAUAD = 0 per minute, ARF = 0.5, ANMAM = 1.4, ANMARL = 0.86, AARK = 1 mmHg minute per L, AARLL = 4 mmHg minute per L, ANPXAF = 1.5 mmHg minute per L, AUMK1 = 0.3, ANMEM = 1.6, EFAFR = 0, EARK = 1 mmHg minute per L, EARLL = 24 mmHg minute per L, REK = 1, GPPD = 1, GLPCA = 1 mmHg, PXTP = 8 mmHg, GFLC = 0.0208333 L per minute per mmHg, GFNLL = 0.001 L per minute, GFNDMP = 3, URFORM = 0.24 mOsm per minute, MDFL1 = 10, RTPPR = 0.9, RTPPRS = 15.2 mmHg, RTSPRS = 6 mmHg, MDFLKM = 0.667 monovalent mEq per litre, ANMKEM = 2, RVRS = 19.167 mmHg minute per L, RFABX = 0.8, RABSC = 0.5 per mmHg, RFABDP = 1, RFABDM = 0.3, DTNAR = 0.675 monovalent mEq per minute, DTNARL = 1e-06 monovalent mEq per minute, DIURET = 1, AHMNAR = 0.3, ANMNAM = 1, RFABKM = 0.03 monovalent mEq per minute, ANMKEL = 0.3, CKEEX = 4